# Ras-specific guanine nucleotide-releasing factor 1
KEGG ortholog K04349
Symbol: RASGRF1

## Pathways
MAPK signaling pathway (map04010)
Ras signaling pathway (map04014)
Focal adhesion (map04510)

## Genes in model organisms
Homo sapiens (human): RASGRF1
Mus musculus (house mouse): Rasgrf1
Rattus norvegicus (rat): Rasgrf1
Danio rerio (zebrafish): rasgrf1

## Cross-references
GO: 0005085

## References
Fernandez-Medarde A and Santos E. The RasGrf family of mammalian guanine nucleotide exchange factors. Biochim Biophys Acta 1815:170-88 (2011) doi:10.1016/j.bbcan.2010.11.001
Anborgh PH et al. Ras-specific exchange factor GRF: oligomerization through its Dbl homology domain and calcium-dependent activation of Raf. Mol Cell Biol 19:4611-22 (1999) doi:10.1128/mcb.19.7.4611
